Curated chemical-gene interactions, Comparative Toxicogenomics Database
Organism: organism not stated

The compound results in decreased activity of protein:
- KDR, PDGFRA (PMID 18343900)

Compound: Phenylurea Compounds (MeSH D010671)
